TPMT: innate immunity interactions
Curated in InnateDB. Organism: Homo sapiens.

- RELA physically associates with TPMT promoter (physical association; TPMT DNA). chromatin immunoprecipitation assay, lymphoma cell line, PMID 12208876